Molybdopterin biosynthesis in Gracilaria tenuistipitata var. liui (Red alga)

Class: Cofactor biosynthesis

Member: Probable molybdopterin-synthase adenylyltransferase, gene moeB (Grc000046), UniProt Q6B908, EC 2.7.7.80
  [molybdopterin-synthase sulfur-carrier protein]-C-terminal Gly-Gly + ATP + H(+) = [molybdopterin-synthase sulfur-carrier protein]-C-terminal Gly-Gly-AMP + diphosphate [RHEA:43616]
  Location: Plastid, chloroplast
  Function: Catalyzes the adenylation by ATP of the carboxyl group of the C-terminal glycine of sulfur carrier protein moaD.
